Rac GTPase activity is regulated by synaptic activation through synaptic receptors that are known to be involved in memory formation such as NMDA, Trk, and Eph receptors
The Role of Rac GTPase in Dendritic Spine Morphogenesis and Memory. Joana Freitas Costa, et al. Front Synaptic Neurosci. 2020;12:12. PMC7182350, F1

Rac GTPase activity is regulated by synaptic activation through synaptic receptors that are known to be involved in memory formation such as NMDA, Trk, and Eph receptors. Activation of these synaptic receptors leads to the regulation of RacGEFs or RacGAPs that activate or inhibit Rac GTPase, respectively. Rac GTPase regulates downstream effectors that can affect spine morphology and synaptic transmission. Rac GTPase exerts its effects on spine morphology through the regulation of molecules that affect signaling pathways that control actin-regulatory proteins. In its active state, Rac GTPase activates the PAK-LIMK-cofilin pathway that can control actin dynamics through the inhibition of cofilin, an actin-depolymerizing protein. Rac GTPase also regulates actin network through the modulation of the WAVE-Arp2/3 pathway that, in turn, regulates actin nucleation and actin branching. Both cofilin and Arp2/3 regulation of the actin cytoskeleton affect spine morphology. In addition, Rac GTPase may regulate synaptic efficacy by controlling AMPA receptor content in the synapse. Rac1 GTPase protein level in the spine and its effects on spine functions can be regulated by calcium-induced translocation of Rac1 GTPase into the spine by copine-6. The correlation between Rac GTPase activity and changes in spine morphology, synaptic transmission and memory indicates that Rac GTPase regulates spine functions that can mediate various stages of memory formation, erasure, extinction and forgetting.

Automatic matches of the figure's words to Homo sapiens gene names (unchecked): EPHA4, EPHB2, TIAM1, ABI2, CYFIP1, BDNF
